Curated chemical-gene interactions, Comparative Toxicogenomics Database
Organism: Rattus norvegicus

The compound results in decreased activity of protein:
- Mpo (PMID 10898763)

Interactions in context:
- the compound inhibits the reaction [Acetic Acid results in increased expression of IL1B] (PMID 10898763)
- the compound inhibits the reaction [Acetic Acid results in increased expression of IL6] (PMID 10898763)
- the compound inhibits the reaction [Acetic Acid results in increased expression of NOS2] (PMID 10898763)
- the compound inhibits the reaction [Acetic Acid results in increased expression of PTGS2] (PMID 10898763)
- the compound inhibits the reaction [Acetic Acid results in increased expression of TNF] (PMID 10898763)

Compound: sangre de grado (MeSH C436447)
